Relations of Homo sapiens BNC2 in Comparative Toxicogenomics Database, through Pathway Commons
Gene-to-gene relations here were derived automatically, often by joining two papers through a shared chemical. They need not mean that one gene acts on the other.

BNC2 has its expression controlled by INS [PMID 28628672]; NOG [PMID 27188386].
BNC2 is affected by 3-Nitrobenzanthrone [PMID 34036453]; 3-isobutyl-1-methyl-7H-xanthine [PMID 28628672]; 4,4'-sulfonyldiphenol [PMID 28628672]; 5-aza-2'-deoxycytidine [PMID 23300844]; Arsenic Trioxide [PMID 26705709]; N-methyl-4-phenylpyridinium [PMID 24810058]; PhIP [PMID 20816883]; aflatoxin B1 [PMID 30157460]; all-trans-retinoic acid [PMID 21934132, 23724009, 33167477]; aristolochic acid A [PMID 33212167]; belinostat [PMID 26272509, 27188386]; benzo[a]pyrene [PMID 27901495, 32234424]; benzo[a]pyrene diol epoxide I [PMID 20382639]; bisphenol A [PMID 28628672, 31601247]; bisphenol F [PMID 31601247]; butanal [PMID 26079696]; calcitriol [PMID 26485663]; cannabidiol [PMID 27918106]; cisplatin [PMID 23300844, 25270620, 27392435]; cobalt dichloride [PMID 19320972]; cyclosporin A [PMID 27989131]; cytarabine [PMID 21198554]; dexamethasone [PMID 25047013, 28628672]; dorsomorphin [PMID 27188386]; doxorubicin [PMID 29803840].
BNC2 is affected by entinostat [PMID 26272509, 27188386]; formaldehyde [PMID 23416264, 23649840]; fulvestrant [PMID 31601247]; indometacin [PMID 28628672]; melphalan [PMID 22363485]; methyl methanesulfonate [PMID 23649840, 26011545]; methylmercury chloride [PMID 23103053, 23179753, 28001369]; nickel atom [PMID 24768652, 25583101]; panobinostat [PMID 26272509, 27188386]; phenylmercury acetate [PMID 27188386]; potassium chromate [PMID 22714537]; rotenone [PMID 29955902]; sodium arsenite [PMID 29301061]; temozolomide [PMID 31758290]; thapsigargin [PMID 22378314]; trichostatin A [PMID 24935251]; triclosan [PMID 30510588]; tunicamycin [PMID 22378314]; valproic acid [PMID 24383497, 24896083, 26272509, 27188386, 28001369, 29154799]; vorinostat [PMID 27188386].